mb (ZFIN:ZDB-GENE-040426-1430)
Organism: Danio rerio
Type: Gene Ontology causal activity model

Annotated activities:
- mb acts causally upstream of or within vasculogenesis [mutant phenotype: PMID 19378255]
- mb acts causally upstream of or within response to activity [direct assay: PMID 16966387]
- mb acts causally upstream of or within response to hypoxia [direct assay: PMID 16709914]
- mb acts causally upstream of or within digestive tract development [mutant phenotype: PMID 19378255]
Other statements:
- mb has no recorded location [no data found: GO_REF:0000015]